Candidate Homo sapiens genes, from OCR of the figure and alias matching: MTOR, BAX, ATG5, ALKBH5, TP53, VEGFA

Caption: Molecular mechanisms underlying MNNG-promoted tumorigenesis.(Created by figdraw,ID : IPAYSa222a). MNNG induces DNA damage and mutations in key genes such as TP53 and Ras. It also modulates gene expression through epigenetic mechanisms including DNA methylation, histone modifications, and m6A RNA methylation. MNNG induces a sharp increase in reactive oxygen species (ROS), leading to oxidative stress and mitochondrial damage. This, in turn, triggers the release of damage-associated molecular patterns (DAMPs). The DAMPs then activate the NLRP3 inflammasome, which promotes caspase-1-mediated pyroptosis and the cleavage and maturation of pro-inflammatory cytokines, resulting in the secretion of mature IL-1β and IL-18.Concurrently, elevated ROS activates the NF-κB signaling pathway. NF-κB activation drives the transcription of pro-inflammatory genes (including those encoding pro-IL-1β and pro-IL-18) and epithelial-mesenchymal transition (EMT)-related genes, thereby further amplifying the inflammatory response and promoting EMT.These effects collectively cause dysregulation of critical signaling pathways, including PI3K/AKT/mTOR, resulting in suppressed apoptosis and autophagy. Key markers such as Bcl-2, Bax, Beclin-1, LC3, and ATG5 are altered. Moreover, MNNG enhances cell proliferation, migration, invasion, and angiogenesis via VEGFA
Paper: Mechanisms and applications of N-Methyl-N’-nitro-N-nitrosoguanidine in animal tumor models: current situation and challenges. Xiyan Zhang, et al. Front Oncol. 2025;15(NA). PMC12588843, F2
Pathway figure: Molecular mechanisms underlying MNNG-promoted tumorigenesis
